AMP biosynthesis via de novo pathway in Plasmodium vivax (strain Salvador I)

Class: Purine metabolism

Sub-pathway: AMP from IMP
Step 1 of 2: Adenylosuccinate synthetase, gene PVX_114710, UniProt A5K2F3, EC 6.3.4.4
  IMP + L-aspartate + GTP = N(6)-(1,2-dicarboxyethyl)-AMP + GDP + phosphate + 2 H(+) [RHEA:15753]
  Cofactors: Mg(2+)
  Location: Cytoplasm
  Evidence for the pathway: by sequence model
